Reaction: O-[S-(3R-hydroxy-5Z,17Z-hexatriacontadienoylpantetheine)-4'-phosphoryl]-L-serine residue (MNXM11046) = O-[S-(2E,5Z,17Z-hexatriacontatrienoylpantetheine)-4'-phosphoryl]-L-serine residue (MNXM13116) + H2O (WATER)
Mass and charge balanced.
Compounds:
- O-[S-(3R-hydroxy-5Z,17Z-hexatriacontadienoylpantetheine)-4'-phosphoryl]-L-serine residue (MNXM11046; chebi:87879), C50H91N3O10PS*2, charge -1, SMILES [*]N[C@@H](COP(=O)([O-])OCC(C)(C)[C@@H](O)C(=O)NCCC(=O)NCCSC(=O)C[C@H](O)C/C=C\CCCCCCCCCC/C=C\CCCCCCCCCCCCCCCCCC)C([*])=O
- O-[S-(2E,5Z,17Z-hexatriacontatrienoylpantetheine)-4'-phosphoryl]-L-serine residue (MNXM13116; chebi:87880), C50H89N3O9PS*2, charge -1, SMILES [*]N[C@@H](COP(=O)([O-])OCC(C)(C)[C@@H](O)C(=O)NCCC(=O)NCCSC(=O)/C=C/C/C=C\CCCCCCCCCC/C=C\CCCCCCCCCCCCCCCCCC)C([*])=O
- H2O (WATER; mnx:WATER), H2O, charge 0, SMILES [H]O[H]

The same reaction in each source database:
- MetaCyc: a cis,cis-delta5,17-3-hydroxyC36:2[acp] => a trans-delta2-cis,cis-5,17-C36:3-[acp] + H2O
- ModelSEED: a cis,cis-delta5,17-3-hydroxyC36:2[acp] = H2O + a trans-delta2-cis,cis-5,17-C36:3-[acp]

Names: cis,cis-delta5,17-3-hydroxyC36:2-[acyl-carrier protein] dehydratase; RXN1G-464.c
EC numbers: 4.2.1.M1
Source identifiers: MetaCyc RXN1G-464, ModelSEED rxn26661
MetaNetX MNXR123577
